# RFX1 (regulatory factor X1)

Organism: Homo sapiens
Source: OmniPath curated transcription factor targets

Targets, with the resources that list them (15):
- CD70 (CD70 molecule): CollecTRI, DoRothEA, ExTRI, NTNU.Curated, TRRUST; PMID 20223637, 21192791
- CIITA (class II major histocompatibility complex transactivator): CollecTRI, DoRothEA, ExTRI, NTNU.Curated, TRRUST; PMID 1505960, 15461447
- COL1A2 (collagen type I alpha 2 chain): CollecTRI, DoRothEA, DoRothEA-A, HTRI, HTRIdb, TRRUST; PMID 16464847
- FGF1 (fibroblast growth factor 1): CollecTRI, DoRothEA, ExTRI, GEREDB, HOCOMOCO, JASPAR, NTNU.Curated, TRRUST; PMID 20189986, 22415835
- HDAC1 (histone deacetylase 1): ARACNe-GTEx, CollecTRI, DoRothEA, TRRUST; PMID 16464847
- HLA-DMB (major histocompatibility complex, class II, DM beta): CollecTRI, DoRothEA, TRRUST; PMID 11889043
- HLA-DOB (major histocompatibility complex, class II, DO beta): CollecTRI, DoRothEA, SIGNOR, TRRUST; PMID 11823510, 12938212
- HLA-DPB1 (major histocompatibility complex, class II, DP beta 1): CollecTRI, DoRothEA, TRRUST; PMID 11889043
- HLA-DRA (major histocompatibility complex, class II, DR alpha): CollecTRI, DoRothEA, ExTRI, NTNU.Curated, TRRUST; PMID 11889043, 19280058, 2467188
- IL5RA (interleukin 5 receptor subunit alpha): CollecTRI, DoRothEA, TRRUST; PMID 10330134, 10706293
- ITGAL (integrin subunit alpha L): CollecTRI, DoRothEA, ExTRI, NTNU.Curated, TRRUST; PMID 20223637, 21192791
- MAP1A (microtubule associated protein 1A): CollecTRI, DoRothEA, ExTRI, NTNU.Curated, TRRUST; PMID 12411430
- MSLN (mesothelin): CollecTRI, DoRothEA, TRRUST; PMID 23025254
- MYC (MYC proto-oncogene, bHLH transcription factor): CollecTRI, DoRothEA, FANTOM4, SIGNOR, TRRUST; PMID 10918054, 12032779
- PCNA (proliferating cell nuclear antigen): CollecTRI, DoRothEA, DoRothEA-A, ExTRI, NTNU.Curated, ORegAnno, PAZAR, TRRUST; PMID 10336433, 7479004
